EC 2.7.7.65, diguanylate cyclase (SABIO-RK enzyme)
Other names: GTP:GTP guanylyltransferase; DGC; PleD
Class: Transferases > Transferring phosphorous-containing groups > Nucleotidyltransferases

Reactions measured:
- 2 GTP <-> 2 Diphosphate + 3',5'-Cyclic diGMP